MNXR119939: reaction in the MetaNetX namespace

Reaction: gamma-L-glutamyl-(S)-methyl-L-cysteine + glycine = S-methyl glutathione + H2O
Mass and charge balanced.
Compounds:
- gamma-L-glutamyl-(S)-methyl-L-cysteine (MNXM125851; metacycM:CPD-17447), C9H15N2O5S, charge -1, SMILES CSC[C@H](NC(=O)CC[C@H]([NH3+])C(=O)[O-])C(=O)[O-]
- glycine (MNXM29; chebi:57305), C2H5NO2, charge 0, SMILES [NH3+]CC(=O)[O-]
- S-methyl glutathione (MNXM81311; chebi:141467), C11H18N3O6S, charge -1, SMILES CSC[C@H](NC(=O)CC[C@H]([NH3+])C(=O)[O-])C(=O)NCC(=O)[O-]
- H2O (WATER; mnx:WATER), H2O, charge 0, SMILES [H]O[H]
EC numbers: 3.4.16; 3.4.16.-

The same reaction in each source database:
- MetaCyc RXN-16202: S-methylglutathione + H2O => gamma-L-glutamyl-(S)-methyl-L-cysteine + glycine
- ModelSEED rxn42150: H2O + S-Methyl GSH = Glycine + gamma-L-glutamyl-(S)-methyl-L-cysteine
